MNXR102936: Phospholipid: diacylglycerol acyltransferase (18:1(9Z))

Reaction: 1-octadec-9-enoyl-sn-glycerol 3-phosphate + Triacylglycerol (18:1(11Z)/18:1(11Z)/18:1(9Z)) = 1,2-Diacyl-sn-glycerol (1,2-di-(11Z)-octadecenoyl, 18:1(11Z)/18:1(11Z)) + 1,2-di-(9Z)-octadecenoyl-sn-glycerol 3-phosphate
Not balanced or not checked.
Compounds:
- 1-octadec-9-enoyl-sn-glycerol 3-phosphate (MNXM145555; biggM:1odec9eg3p)
- Triacylglycerol (18:1(11Z)/18:1(11Z)/18:1(9Z)) (MNXM728163; biggM:tag18111Z18111Z1819Z)
- 1,2-Diacyl-sn-glycerol (1,2-di-(11Z)-octadecenoyl, 18:1(11Z)/18:1(11Z)) (MNXM145577; biggM:12dgr18111Z18111Z)
- 1,2-di-(9Z)-octadecenoyl-sn-glycerol 3-phosphate (MNXM145676; biggM:pa1819Z1819Z)

The same reaction in each source database:
- BiGG PLDAGAT18111Z18111Z1819Z4 (Phospholipid: diacylglycerol acyltransferase (18:1(9Z))): 1-octadec-9-enoyl-sn-glycerol 3-phosphate + Triacylglycerol (18:1(11Z)/18:1(11Z)/18:1(9Z)) = 1,2-Diacyl-sn-glycerol (1,2-di-(11Z)-octadecenoyl, 18:1(11Z)/18:1(11Z)) + 1,2-di-(9Z)-octadecenoyl-sn-glycerol 3-phosphate
